Pathway: L-proline biosynthesis
Organism: Mycobacterium sp. (strain KMS)

Class: Amino-acid biosynthesis

Sub-pathway: L-glutamate 5-semialdehyde from L-glutamate
Step 2 of 2: Gamma-glutamyl phosphate reductase, gene proA (Mkms_3611), UniProt A1UIZ7, EC 1.2.1.41
  L-glutamate 5-semialdehyde + phosphate + NADP(+) = L-glutamyl 5-phosphate + NADPH + H(+) [RHEA:19541]
  Location: Cytoplasm
  Evidence for the pathway: by sequence model
